KPNA7 (karyopherin subunit alpha 7)
Homo sapiens, CollecTRI2

Regulator class: candidate transcription cofactor
Content: signed links from curated resources and from text mining of abstracts (ExTRI2); counts in brackets are statements of an increase or a decrease

Targets with no sign in the literature, given a positive sign by the database's default rules (4):
- PIWIL2 (piwi like RNA-mediated gene silencing 2): ExTRI2; PMID 20699224
- DPPA4 (developmental pluripotency associated 4): ExTRI2; PMID 20699224
- DPPA2 (developmental pluripotency associated 2): ExTRI2; PMID 20699224
- ZNF414 (zinc finger protein 414): ExTRI2; PMID 27664836
